Type: protein
Organism: Homo sapiens

Curated causal relations that act on it:
GATA1 (Erythroid transcription factor) represses the expression of [this protein] by transcriptional regulation (indirect).
  Evidence (PMID 19825991; Mus musculus, MEL cell): Gene expression arrays identified components of the PU.1-dependent transcriptome negatively regulated by GATA-1 in MEL cells, including CCAAT/enhancer binding protein alpha (Cebpa) and core-binding factor, beta subunit ([this protein]), which encode two key hematopoietic transcription factors.

MLL-AF4 (fusion protein) represses the expression of [this protein] by transcriptional regulation (indirect).
  Evidence (PMID 24449215; Homo sapiens): However, the functional consequence of MLL fusions on RUNX1/CBFβ activity has not been fully understood. In this report, we show that MLL fusion proteins and the N-terminal MLL portion of MLL fusions downregulate RUNX1 and CBFβ protein expression via the MLL CXXC domain and flanking regions. We found that MLL-BP and the 3 MLL fusion proteins all decreased RUNX1 levels, and MLL-eleven nineteen leukemia (ENL) caused a greater decrease in RUNX1 compared with MLL-AF9 and MLL-AF4 fusion proteins.

MLL-AF9 (fusion protein) represses the expression of [this protein] by transcriptional regulation (indirect).
  Evidence (PMID 24449215; Homo sapiens): However, the functional consequence of MLL fusions on RUNX1/CBFβ activity has not been fully understood. In this report, we show that MLL fusion proteins and the N-terminal MLL portion of MLL fusions downregulate RUNX1 and CBFβ protein expression via the MLL CXXC domain and flanking regions. We found that MLL-BP and the 3 MLL fusion proteins all decreased RUNX1 levels, and MLL-eleven nineteen leukemia (ENL) caused a greater decrease in RUNX1 compared with MLL-AF9 and MLL-AF4 fusion proteins.

MLL-ENL (fusion protein) represses the expression of [this protein] by transcriptional regulation (indirect).
  Evidence (PMID 24449215; Homo sapiens): However, the functional consequence of MLL fusions on RUNX1/CBFβ activity has not been fully understood. In this report, we show that MLL fusion proteins and the N-terminal MLL portion of MLL fusions downregulate RUNX1 and CBFβ protein expression via the MLL CXXC domain and flanking regions. We found that MLL-BP and the 3 MLL fusion proteins all decreased RUNX1 levels, and MLL-eleven nineteen leukemia (ENL) caused a greater decrease in RUNX1 compared with MLL-AF9 and MLL-AF4 fusion proteins.

Regulated entity: CBFB
Identifier: Q13951
Protein name: Core-binding factor subunit beta